A biochemical reaction

Equation
sn-Glycerol 1-phosphate + NAD+ <=> Glycerone phosphate + NADH + H+

Compounds
* NAD+ (C00003, C21H28N7O14P2)
* NADH (C00004, C21H29N7O14P2)
* H+ (C00080, H)
* Glycerone phosphate (C00111, C3H7O6P)
* sn-Glycerol 1-phosphate (C00623, C3H9O6P)

Substrate-product pairs
* NAD+ / NADH (RC00001)
* Glycerone phosphate / sn-Glycerol 1-phosphate (RC00029)

Pathways
* Glycerophospholipid metabolism (map00564)
* Biosynthesis of secondary metabolites (map01110)

Name of this reaction: sn-glycerol-1-phosphate:NAD 2-oxidoreductase
KEGG reaction R05679

Enzymes
* sn-glycerol-1-phosphate dehydrogenase (EC 1.1.1.261)

Orthologs
* glycerol-1-phosphate dehydrogenase [NAD(P)+] (araM, egsA, K00096)

Comment
* see R05680 (NADPH)

Cross-references
* RHEA: 21415
